MetaCyc pathway class: Cinnamate Biosynthesis

ModelSEED biochemistry holds 72 reactions in this class.

Broader classes: Phenylpropanoid Derivative Biosynthesis; Secondary Metabolite Biosynthesis

Narrower classes: Rosmarinate Biosynthesis

Pathways whose reactions all fall in this class (17):
- 2-O-acetyl-3-O-trans-coutarate biosynthesis (2 reactions)
- 4-hydroxyphenylpyruvate biosynthesis (1 reactions)
- chlorogenic acid biosynthesis I (10 reactions)
- chlorogenic acid biosynthesis II (7 reactions)
- cinnamate esters biosynthesis (2 reactions)
- eugenol and isoeugenol biosynthesis (3 reactions)
- ferulate and sinapate biosynthesis (7 reactions)
- free phenylpropanoid acid biosynthesis (6 reactions)
- hydroxycinnamate sugar acid ester biosynthesis (3 reactions)
- phenylpropanoid biosynthesis, initial reactions (3 reactions)
- rosmarinic acid biosynthesis I (17 reactions)
- rosmarinic acid biosynthesis II (6 reactions)
- sinapate ester biosynthesis (9 reactions)
- superpathway of rosmarinic acid biosynthesis (23 reactions)
- t-anethole biosynthesis (2 reactions)
- trans-cinnamoyl-CoA biosynthesis (2 reactions)
- volatile cinnamoic ester biosynthesis (4 reactions)